Immune cell amino acid metabolism following mycobacterial infection
Metabolic Regulation of Immune Responses to Mycobacterium tuberculosis: A Spotlight on L-Arginine and L-Tryptophan Metabolism. Rebecca R. Crowther, et al. Front Immunol. 2020;11:628432. PMC7900187, F2

Immune cell amino acid metabolism following mycobacterial infection. (A) L-ARG metabolism pathway in immune cells. (B) L-TRP metabolism pathway in immune cells. (C) Amino acid metabolism between myeloid and T cells. Abbreviations: L-ARG, L-arginine; L-CIT, L-citrulline; L-ORN, L-ornithine; iNOS, inducible nitric oxide synthase; Ass1, argininosuccinate synthase 1; Asl, argininosuccinate lyase; Arg1/2, arginase 1/2; L-TRP, L-tryptophan; KYN, L-kynurenine; IDO, indolamine 2,3-dioxygenase; CAT1, cationic amino acid transport 1; CAT 2, cationic amino acid transporter 2; LAT1. L-type amino acid transporter 1.

Automatic matches of the figure's words to Homo sapiens gene names (unchecked): ARG1, ARG2, ASL, ASS1
